FGF canonical signalling pathway
Bioinformatic identification of FGF, p38-MAPK, and calcium signalling pathways associated with carcinoma in situ in the urinary bladder. Malene Herbsleb, et al. BMC Cancer. 2008;8:37-37. PMC2268699, F2

FGF canonical signalling pathway. Genes are colored according to the log ratio gene expression values between tumors with concomitant CIS and tumors without concomitant CIS. Yellow gene-symbols indicate up-regulation and blue gene symbols indicate down-regulation. The pathway is from the Ingenuity software.

Automatic matches of the figure's words to Homo sapiens gene names (unchecked): CRK, ITPR1, STAT3, MAPKAPK2
